Hoxb6 (MGI:MGI:96187)
GO-CAM causal activity model. Organism: Mus musculus.

Annotated activities:
- Hoxb6 acts causally upstream of or within embryonic skeletal system development (results in development of T1 vertebra) [genetic interaction, mutant phenotype: PMID 17626057, PMID 7828847]
- Hoxb6 acts causally upstream of or within anterior/posterior pattern specification (occurs in T2 vertebra) [genetic interaction: PMID 17626057]
- Hoxb6 acts causally upstream of or within anterior/posterior pattern specification (occurs in C6 vertebra) [genetic interaction, mutant phenotype: PMID 17626057, PMID 7828847]
- Hoxb6 acts causally upstream of or within embryonic skeletal system development (results in development of C7 vertebra) [genetic interaction, mutant phenotype: PMID 17626057, PMID 7828847]
- Hoxb6 acts causally upstream of or within embryonic skeletal system development (results in development of sternum) [genetic interaction: PMID 17626057]
- Hoxb6 acts causally upstream of or within embryonic skeletal system development (results in development of T3 vertebra) [genetic interaction: PMID 17626057]
- Hoxb6 acts causally upstream of or within embryonic skeletal system development (results in development of rib) [genetic interaction: PMID 17626057]
- Hoxb6 acts causally upstream of or within embryonic skeletal system development (results in development of C6 vertebra) [genetic interaction, mutant phenotype: PMID 17626057, PMID 7828847]
- Hoxb6 acts causally upstream of or within anterior/posterior pattern specification (occurs in T1 vertebra) [genetic interaction, mutant phenotype: PMID 17626057, PMID 7828847]
- Hoxb6 acts causally upstream of or within anterior/posterior pattern specification (occurs in sternum) [genetic interaction: PMID 17626057]
- Hoxb6 acts causally upstream of or within anterior/posterior pattern specification (occurs in T6 vertebra) [genetic interaction: PMID 17626057]
- Hoxb6 acts causally upstream of or within embryonic skeletal system development (results in development of T4 vertebra) [genetic interaction: PMID 17626057]
- Hoxb6 acts causally upstream of or within anterior/posterior pattern specification (occurs in C7 vertebra) [genetic interaction, mutant phenotype: PMID 17626057, PMID 7828847]
- Hoxb6 acts causally upstream of or within erythrocyte homeostasis (occurs in spleen; acts on population of erythroid progenitor cell) [mutant phenotype: PMID 10996827]
- Hoxb6 acts causally upstream of or within anterior/posterior pattern specification (occurs in T4 vertebra) [genetic interaction: PMID 17626057]
- Hoxb6 acts causally upstream of or within anterior/posterior pattern specification (occurs in rib) [genetic interaction: PMID 17626057]
- Hoxb6 acts causally upstream of or within embryonic skeletal system development (results in development of T5 vertebra) [genetic interaction: PMID 17626057]
- Hoxb6 acts causally upstream of or within anterior/posterior pattern specification (occurs in axial skeleton) [genetic interaction: PMID 7828847]
- Hoxb6 acts causally upstream of or within embryonic skeletal system development (results in development of T6 vertebra) [genetic interaction: PMID 17626057]
- Hoxb6 acts causally upstream of or within embryonic skeletal system development (results in development of T2 vertebra) [genetic interaction: PMID 17626057]
- Hoxb6 acts causally upstream of or within erythrocyte homeostasis (occurs in bone marrow; acts on population of erythroid progenitor cell) [mutant phenotype: PMID 10996827]
- Hoxb6 acts causally upstream of or within embryonic skeletal system morphogenesis [genetic interaction: PMID 10885747]
- Hoxb6 acts causally upstream of or within anterior/posterior pattern specification (occurs in T5 vertebra) [genetic interaction: PMID 17626057]
- Hoxb6 acts causally upstream of or within anterior/posterior pattern specification (occurs in T3 vertebra) [genetic interaction: PMID 17626057]
- Hoxb6 acts causally upstream of or within anterior/posterior pattern specification (occurs in vertebral column) [genetic interaction: PMID 10885747]